Isochenodeoxycholate (cpd17775) in ModelSEED biochemistry

formula C24H39O4, charge -1; SMILES C[C@H](CCC(=O)[O-])[C@H]1CC[C@H]2[C@@H]3[C@H](O)C[C@@H]4C[C@@H](O)CC[C@]4(C)[C@H]3CC[C@]12C; InChIKey RUDATBOHQWOJDD-JGFDLHJZSA-M

Synonyms: (3beta,5beta,7alpha)-3,7-dihydroxycholan-24-oate; 3beta, 7alpha-dihydroxy-5beta-cholanic acid; 3beta,7alpha-Dihydroxy-5beta-cholanic acid; 3beta,7alpha-dihydroxy-5beta-cholan-24-oate; Isochenodeoxycholic acid

KEGG C17660; MetaCyc CPD-18826; ChEBI 87730

Consumed in:
- NAD + Isochenodeoxycholate <=> NADH + H+ + 7alpha-hydroxy-3-oxo-5beta-cholanate (rxn44391)
- NADP + Isochenodeoxycholate <=> NADPH + H+ + 7alpha-hydroxy-3-oxo-5beta-cholanate (rxn48378)